cytochrome c oxidase subunit 8
KEGG ortholog K02273
Symbol: COX8

Pathways
Oxidative phosphorylation (map00190)
Metabolic pathways (map01100)
Cardiac muscle contraction (map04260)
Thermogenesis (map04714)
Non-alcoholic fatty liver disease (map04932)
Alzheimer disease (map05010)
Parkinson disease (map05012)
Amyotrophic lateral sclerosis (map05014)
Huntington disease (map05016)
Prion disease (map05020)
Pathways of neurodegeneration - multiple diseases (map05022)
Chemical carcinogenesis - reactive oxygen species (map05208)
Diabetic cardiomyopathy (map05415)

Modules
Cytochrome c oxidase (M00154)

Diseases
Cytochrome c oxidase (COX) deficiency (H01368)

Genes in model organisms
Homo sapiens (human): COX8A, COX8C
Mus musculus (house mouse): Cox8a, Cox8b, Cox8c
Drosophila melanogaster (fruit fly): COX8
Rattus norvegicus (rat): Cox8a, Cox8b, Cox8c
Danio rerio (zebrafish): si:dkey-85n7.8, cox8a, cox8b

Cross-references
TC: 3.D.4.11

References
Rizzuto R et al. A gene specifying subunit VIII of human cytochrome c oxidase is localized to chromosome 11 and is expressed in both muscle and non-muscle tissues. J Biol Chem 264:10595-600 (1989) PMID:2543673
